tRNA Charging in Shigella boydii CDC 3083-94
Subsystem of iSbBS512_1146, a genome-scale metabolic model of Shigella boydii CDC 3083-94. It holds 22 reactions and 24 genes.

reaction | equation | compartment | EC | gene rule | PMID
ALATRS: Alanyl-tRNA synthetase | L-Alanine + ATP + TRNA(Ala) → L-Alanyl-tRNA(Ala) + AMP + Diphosphate | cytosol | 6.1.1.7 | alaS | -
ARGTRS: Arginyl-tRNA synthetase | L-Arginine + ATP + TRNA(Arg) → AMP + L-Arginyl-tRNA(Arg) + Diphosphate | cytosol | 6.1.1.19 | argS | -
ASNTRS: Asparaginyl-tRNA synthetase | L-Asparagine + ATP + TRNA Asn → AMP + L-Asparaginyl-tRNA(Asn) + Diphosphate | cytosol | 6.1.1.22 | asnS | -
ASPTRS: Aspartyl-tRNA synthetase | L-Aspartate + ATP + TRNA(Asp) → AMP + L-Aspartyl-tRNA(Asp) + Diphosphate | cytosol | 6.1.1.12, 6.1.1.23 | aspS | -
CYSTRS: Cysteinyl-tRNA synthetase | ATP + L-Cysteine + TRNA(Cys) → AMP + L-Cysteinyl-tRNA(Cys) + Diphosphate | cytosol | 6.1.1.16, 6.1.1.15 | cysS | -
GLNTRS: Glutaminyl-tRNA synthetase | ATP + L-Glutamine + TRNA(Gln) → AMP + L-Glutaminyl-tRNA(Gln) + Diphosphate | cytosol | 6.1.1.18 | glnS | -
GLYTRS: Glycyl-tRNA synthetase | ATP + Glycine + TRNA(Gly) → AMP + Glycyl-tRNA(Gly) + Diphosphate | cytosol | 6.1.1.14 | glyS and glyQ | -
HISTRS: Histidyl-tRNA synthetase | ATP + L-Histidine + TRNA(His) → AMP + L-Histidyl-tRNA(His) + Diphosphate | cytosol | 6.1.1.21 | hisS | -
ILETRS: Isoleucyl-tRNA synthetase | ATP + L-Isoleucine + TRNA(Ile) → AMP + L-Isoleucyl-tRNA(Ile) + Diphosphate | cytosol | 6.1.1.5 | ileS | -
LYSTRS: Lysyl-tRNA synthetase | ATP + L-Lysine + TRNA(Lys) → AMP + L-Lysine-tRNA (Lys) + Diphosphate | cytosol | 6.1.1.6 | SbBS512_E4641 or lysS | -
LEUTRS: Leucyl-tRNA synthetase | ATP + L-Leucine + TRNA(Leu) → AMP + L-Leucyl-tRNA(Leu) + Diphosphate | cytosol | 6.1.1.4 | leuS | -
METTRS: Methionyl-tRNA synthetase | ATP + L-Methionine + TRNA(Met) → AMP + L-Methionyl-tRNA (Met) + Diphosphate | cytosol | 6.1.1.10 | metG | -
FMETTRS: Methionyl-tRNA formyltransferase | 10-Formyltetrahydrofolate + L-Methionyl-tRNA (Met) → N-Formylmethionyl-tRNA + H+ + 5,6,7,8-Tetrahydrofolate | cytosol | 2.1.2.9 | fmt | -
PHETRS: Phenylalanyl-tRNA synthetase | ATP + L-Phenylalanine + TRNA(Phe) → AMP + L-Phenylalanyl-tRNA(Phe) + Diphosphate | cytosol | 6.1.1.20 | pheT and pheS | -
PROTRS: Prolyl-tRNA synthetase | ATP + L-Proline + TRNA(Pro) → AMP + Diphosphate + L-Prolyl-tRNA(Pro) | cytosol | 6.1.1.15 | proS | -
SERTRS: Seryl-tRNA synthetase | ATP + L-Serine + TRNA(Ser) → AMP + Diphosphate + L-Seryl-tRNA(Ser) | cytosol | 6.1.1.11 | serS | -
SERTRS2: Seryl-tRNA synthetase (selenocystein) | ATP + L-Serine + TRNA(SeCys) → AMP + Diphosphate + L-Seryl-tRNA(Sec) | cytosol | 6.1.1.11 | serS | -
SELCYSS: Selenocysteine synthase | Selenophosphate + L-Seryl-tRNA(Sec) → H+ + Phosphate + L-Selenocysteinyl-tRNA(Sec) | cytosol | 2.9.1.1 | selA | -
THRTRS: Threonyl-tRNA synthetase | ATP + L-Threonine + TRNA(Thr) → AMP + Diphosphate + L-Threonyl-tRNA(Thr) | cytosol | 6.1.1.3 | thrS | -
VALTRS: Valyl-tRNA synthetase | ATP + TRNA(Val) + L-Valine → AMP + Diphosphate + L-Valyl-tRNA(Val) | cytosol | 6.1.1.9 | valS | -
TRPTRS: Tryptophanyl-tRNA synthetase | ATP + TRNA(Trp) + L-Tryptophan → AMP + Diphosphate + L-Tryptophanyl-tRNA(Trp) | cytosol | 6.1.1.2 | trpS | -
TYRTRS: Tyrosyl-tRNA synthetase | ATP + TRNA(Tyr) + L-Tyrosine → AMP + Diphosphate + L-Tyrosyl-tRNA(Tyr) | cytosol | 6.1.1.1 | tyrS | -

Genes: alaS, argS, asnS, aspS, cysS, fmt, glnS, glyS, glyQ, hisS, ileS, SbBS512_E4641, lysS, leuS, metG, pheT, pheS, proS, selA, serS, thrS, valS, trpS, tyrS